A KEGG ortholog group

The ortholog described above: small nucleolar RNA SNORA33
KEGG ortholog K28335
Symbol: SNORA33, ACA33

Genes in model organisms
* Homo sapiens (human): 124900225, SNORA33
